Seclidemstat (USAN/INN)
KEGG drug D12577

Properties:
- Formula: C20H23ClN4O4S
- Exact mass: 450.1129
- Mol weight: 450.94

Efficacy:
- Antineoplastic, Lysine demethylase inhibitor

Targets:
- KDM1A (LSD1)

Pathways of the targets:
- Thermogenesis (hsa04714)

Classification:
- Target-based classification of drugs > Enzymes > Oxidoreductases (EC1) > Histone demethylase > KDM1A (LSD1)

Comment:
- Chemical structure group: DG03265

Cross-references:
- CAS: 1423715-37-0
- PubChem: 497620990
